ITGA3-ITGB1 complex
Homo sapiens, CORUM

Synonyms: alpha3-beta1 integrin compex
Functions: cell adhesion; integrin complex
Cell line: fibroblast GM3349 cells
Purification: coimmunoprecipitation
Reference: PMID 3546305

Subunits (2):
- ITGA3 (integrin subunit alpha 3): Integrin alpha-3
- ITGB1 (integrin subunit beta 1): Integrin beta-1
